Adenosylcobalamin biosynthesis in Escherichia coli O17:K52:H18 (strain UMN026 / ExPEC)

Class: Cofactor biosynthesis

Sub-pathway: adenosylcobalamin from cob(II)yrinate a,c-diamide
Step 7 of 7: Adenosylcobinamide-GDP ribazoletransferase, gene cobS (ECUMN_2328), UniProt B7NC26, EC 2.7.8.26
  alpha-ribazole + adenosylcob(III)inamide-GDP = adenosylcob(III)alamin + GMP + H(+) [RHEA:16049]
  alpha-ribazole 5'-phosphate + adenosylcob(III)inamide-GDP = adenosylcob(III)alamin 5'-phosphate + GMP + H(+) [RHEA:23560]
  Cofactors: Mg(2+)
  Location: Cell inner membrane; Multi-pass membrane protein
  Function: Joins adenosylcobinamide-GDP and alpha-ribazole to generate adenosylcobalamin (Ado-cobalamin). Also synthesizes adenosylcobalamin 5'-phosphate from adenosylcobinamide-GDP and alpha-ribazole 5'-phosphate.
  Evidence for the pathway: by sequence model

Sub-pathway: precorrin-2 from uroporphyrinogen III
Step 1 of 1: Siroheme synthase, gene cysG (ECUMN_3831), UniProt B7NDX8, EC 2.1.1.107, 1.3.1.76, 4.99.1.4
  uroporphyrinogen III + 2 S-adenosyl-L-methionine = precorrin-2 + 2 S-adenosyl-L-homocysteine + H(+) [RHEA:32459]
  precorrin-2 + NAD(+) = sirohydrochlorin + NADH + 2 H(+) [RHEA:15613]
  siroheme + 2 H(+) = sirohydrochlorin + Fe(2+) [RHEA:24360]
  Function: Multifunctional enzyme that catalyzes the SAM-dependent methylations of uroporphyrinogen III at position C-2 and C-7 to form precorrin-2 via precorrin-1. Then it catalyzes the NAD-dependent ring dehydrogenation of precorrin-2 to yield sirohydrochlorin. Finally, it catalyzes the ferrochelation of sirohydrochlorin to yield siroheme.
  Evidence for the pathway: by sequence model

Sub-pathway: sirohydrochlorin from precorrin-2
Step 1 of 1: Siroheme synthase, gene cysG (ECUMN_3831), UniProt B7NDX8, EC 2.1.1.107, 1.3.1.76, 4.99.1.4
  uroporphyrinogen III + 2 S-adenosyl-L-methionine = precorrin-2 + 2 S-adenosyl-L-homocysteine + H(+) [RHEA:32459]
  precorrin-2 + NAD(+) = sirohydrochlorin + NADH + 2 H(+) [RHEA:15613]
  siroheme + 2 H(+) = sirohydrochlorin + Fe(2+) [RHEA:24360]
  Evidence for the pathway: by sequence model
